MNXR164484: reaction in the MetaNetX namespace

Reaction: 2 a reduced ferredoxin [iron-sulfur] cluster (MNXM169) + 2 H(+) (MNXM1) + O2 (MNXM735438) + pseudomonic acid B-[mAcpE] (MNXM744020) = 2 an oxidized ferredoxin [iron-sulfur] cluster (MNXM178) + mupirocin P-[acp] (MNXM743943) + 2 H2O (WATER)
Mass and charge balanced.
EC numbers: 1.14.15.M8

The same reaction in each source database:
- MetaCyc RXN-19863: pseudomonic acid B-[mAcpE] + dioxygen + 2 a reduced ferredoxin [iron-sulfur] cluster + 2 H+ => mupirocin P-[acp] + 2 H2O + 2 an oxidized ferredoxin [iron-sulfur] cluster
